# Hexadecenoyl-[acyl-carrier protein]
KEGG compound C16520
Also called: (9Z)-Hexadec-9-enoyl-[acyl-carrier protein]

## Properties
Formula: C16H29OSR

## Reactions
Hexadecanoyl-[acp] + 2 Reduced ferredoxin + Oxygen + 2 H+ <=> Hexadecenoyl-[acyl-carrier protein] + 2 Oxidized ferredoxin + 2 H2O (R08161, EC 1.14.19.2)
Hexadecenoyl-[acyl-carrier protein] + H2O <=> Acyl-carrier protein + (9Z)-Hexadecenoic acid (R08162, EC 3.1.2.14)
Hexadecenoyl-[acyl-carrier protein] + KDO2-lipid IVA <=> (9Z)-Hexadec-9-enoyl-KDO2-lipid IV(A) + Acyl-carrier protein (R10906, EC 2.3.1.242)

## Pathways
Fatty acid biosynthesis (map00061)
Metabolic pathways (map01100)

## Classification
Lipids > FA  Fatty acyls > FA07 Fatty esters > FA0706 Fatty acyl ACPs

## Comment
Generic compound in reaction hierarchy

## Cross-references
PubChem: 51090849
ChEBI: 80547
